A drug

Properties
- Formula: C31H43N3O49S8. 10Na
- Exact mass: 1726.7708
- Mol weight: 1728.10

Efficacy
- Antithrombotic, Factor Xa inhibitor

Targets
- SERPINC1 (AT3)
- F10a

Pathways of the targets
- Complement and coagulation cascades (hsa04610)

Networks
- Coagulation cascade (nt06514)

Interactions
- DDI search

Class
- Blood modifier agent
- DG01950  Antithrombotic agent
- DG01662  Factor Xa inhibitor

Name of this drug: Fondaparinux sodium (JAN/USP/INN)
KEGG drug D01844
Also called: Arixtra (TN)

Classification
- Anatomical Therapeutic Chemical (ATC) classification > B BLOOD AND BLOOD FORMING ORGANS > B01 ANTITHROMBOTIC AGENTS > B01A ANTITHROMBOTIC AGENTS > B01AX Other antithrombotic agents > B01AX05 Fondaparinux
- USP drug classification > Blood Products and Modifiers > Anticoagulants > Factor Xa Inhibitors, Indirect > Fondaparinux
- Therapeutic category of drugs in Japan > 3  Agents affecting metabolism > 33  Blood and body fluid agents > 333  Anticoagulants > 3339  Others
- Drug groups > Blood modifier agent > DG01950  Antithrombotic agent > DG01662  Factor Xa inhibitor
- Target-based classification of drugs > Peptidases and inhibitors > Serine peptidases > Chymotrypsin family > F10a
- Target-based classification of drugs > Peptidases and inhibitors > Peptidase inhibitors > Serpin family > SERPINC1 (AT3)
- New drug approvals in the USA [br08319.html] > New molecular entities and new therapeutic biological products
- New drug approvals in Europe [br08329.html] > European public assessment reports (EPAR) authorised medicine
- New drug approvals in Japan [br08318.html] > Drugs with new active ingredients
- New drug approvals in the USA, Europe and Japan [br08328.html] > Approval dates by FDA, EMA and PMDA

Comment
- Therapeutic category: 3339
- ATC code: B01AX05
- Product: D01844<JP/US>

Cross-references
- CAS: 114870-03-0
- PubChem: 7848906
- ChEBI: 31632
- LigandBox: D01844
- NIKKAJI: J1.878.798I
